Organism: Homo sapiens
Source: DisGeNet, disease

Members (8):
ALOX5, ATP5F1A, CPS1, HSPA9, HSPD1, NOS2, OTC, SOD2

Category: Endotoxemia